semiquinone [flavodoxin] (cpd42711) in ModelSEED biochemistry

Formed in:
- S-Adenosyl-L-methionine + Reduced flavodoxin + glycyl-[formate C-acetyltransferase] <=> L-Methionine + H+ + 5'-Deoxyadenosine + glycin-2-yl radical-[formate C-acetyltransferase] + semiquinone [flavodoxin] (rxn49265)
- S-Adenosyl-L-methionine + Reduced flavodoxin + glycyl-[protein] <=> L-Methionine + H+ + 5'-Deoxyadenosine + semiquinone [flavodoxin] + glycin-2-yl radical-[protein] (rxn55167)